d-Borneol enhances cisplatin sensitivity via p21/p27-mediated S-phase arrest and cell apoptosis in non-small cell lung cancer cells and a murine xenograft model
d-Borneol enhances cisplatin sensitivity via p21/p27-mediated S-phase arrest and cell apoptosis in non-small cell lung cancer cells and a murine xenograft model. Jinxiu Li, et al. Cell Mol Biol Lett. 2022;27:61. PMC9327246, F8

Schematic diagram of antitumor effect in vivo and in vitro and the proposed signaling pathway induced by combination treatment with d-borneol and CDDP. d-Borneol enhanced the sensitivity of CDDP by increasing CDDP cellular accumulation via inhibiting P-gp function. On the one hand, d-borneol enhanced p21 and p27 and suppressed two complexes, i.e., CDK2–cyclin A and CDK6–cyclin D, which blocked the cell cycle in S phase. On the other hand, d-borneol enhanced the sensitivity of CDDP to H460/CDDP cells by promoting the mitochondrially mediated intrinsic apoptosis via activating pro-apoptotic Bax, downregulating anti-apoptotic Bcl-2, and finally promoting activation of caspase-3, which leads to apoptosis. “←” indicates activation, and “⟝” indicates inhibition

Automatic matches of the figure's words to Homo sapiens gene names (unchecked): PGP, BAX, CDK2, CDK6
Automatic matches of the figure's words to Mus musculus gene names (unchecked): sb, Pgp, Bax, Cdk2, Cdk6
